IL9: innate immunity interactions
Curated in InnateDB. Organism: Homo sapiens.

- IL9 interacts with STAT5A (physical association; IL9 dna). chromatin immunoprecipitation assays, T cell, PMID 15735688
- IL9 physically interacts with SNTA1 (physical interaction). peptide array, PMID 15123239; unspecified method, PMID 15123239